Pathway: selenocysteinyl-tRNA(Sec) biosynthesis
Organism: Burkholderia orbicola (strain MC0-3)

Class: Aminoacyl-tRNA biosynthesis

Sub-pathway: L-seryl-tRNA(Sec) from L-serine and tRNA(Sec)
Step 1 of 1: Serine--tRNA ligase, gene serS (Bcenmc03_0940), UniProt B1JX98, EC 6.1.1.11
  tRNA(Ser) + L-serine + ATP = L-seryl-tRNA(Ser) + AMP + diphosphate + H(+) [RHEA:12292]
  tRNA(Sec) + L-serine + ATP = L-seryl-tRNA(Sec) + AMP + diphosphate + H(+) [RHEA:42580]
  Location: Cytoplasm
  Function: Catalyzes the attachment of serine to tRNA(Ser). Is also able to aminoacylate tRNA(Sec) with serine, to form the misacylated tRNA L-seryl-tRNA(Sec), which will be further converted into selenocysteinyl-tRNA(Sec).
  Evidence for the pathway: by sequence model
